Pathway figure: The identified transformation pathway of heroin (HER) and codeine (COE) drug biomarkers, including abiotic and biotic processes
Paper: A systematic model identification method for chemical transformation pathways – the case of heroin biomarkers in wastewater. Pedram Ramin, et al. Sci Rep. 2017;7:9390. PMC5571155, F2

Caption: The identified transformation pathway of heroin (HER) and codeine (COE) drug biomarkers, including abiotic and biotic processes. Posterior distribution of estimated parameters (histograms) for proposed methodology – Method 1 (in red), Method 2 (dotted blue line, upper X axis) and Method 3 (solid black line) at 4 different calibration levels. For Method 2 and 3, distributions are shown with linear interpolations between pairs of distribution data points. Abbreviations: T.P. - unknown transformation product (TP); A - Abiotic model, B - Biotic model. Stoichiometry and process rates are according to transformation pathway of HER and COE drug biomarkers and are shown in the Supplementary Table . Solid arrows are pathways identified from literature and new identified pathways are shown with dashed arrows.
